Curated chemical-gene interactions, Comparative Toxicogenomics Database
Organism: Neocaridina davidi

Interactions in context:
- methoxyfenozide inhibits the reaction [the compound binds to and results in increased activity of ECR protein] (PMID 31549662)
- N-4-chlorobenzoyl-N'-benzoyl-N'-tert-butylhydrazine inhibits the reaction [the compound binds to and results in increased activity of ECR protein] (PMID 31549662)
- the compound binds to and results in increased activity of ECR protein (PMID 31549662)
- tebufenozide inhibits the reaction [the compound binds to and results in increased activity of ECR protein] (PMID 31549662)

Compound: ponasterone A (MeSH C008999)
